Il24 (MGI:MGI:2135548)
GO-CAM causal activity model. Organism: Mus musculus.

Annotated activities:
- Il24 has cytokine activity [PMID 11342597]
- Il24 acts causally upstream of or within positive regulation of apoptotic process [PMID 18708357]
- A3QQZ3 acts causally upstream of or within negative regulation of apoptotic process [PMID 18708357]
- Il24 acts causally upstream of or within negative regulation of cell population proliferation [PMID 18708357]
- Il24 acts causally upstream of or within obsolete positive regulation of cysteine-type endopeptidase activity [PMID 18708357]
- A3QQZ3 acts causally upstream of or within obsolete negative regulation of cysteine-type endopeptidase activity [PMID 18708357]
- Il24 has protein binding; input A3QQZ3 [PMID 18708357]
Other statements:
- A3QQZ3 (located in endoplasmic reticulum) [PMID 18708357]
- Il24 (located in extracellular region) [PMID 11342597]
- Il24 (located in extracellular region) [PMID 18708357]